MNXR167545: 23S rRNA pseudouridine(2604) synthase

Reaction: uridine(2604) in 23S rRNA (MNXM1089897) = pseudouridine(2604) in 23S rRNA (MNXM1089898)
Not balanced or not checked.
EC numbers: 5.4.99.21 (23S rRNA pseudouridine(2604) synthase)

The same reaction in each source database:
- Rhea 38875: uridine(2604) in 23S rRNA = pseudouridine(2604) in 23S rRNA
